aspkyncin biosynthetic gene cluster (FunBGCs FBGC00786)

Organism: Aspergillus aculeatus CRI323-04

Genes, in cluster order
- aacA (XPO86644.1): nonribosomal peptide synthetase AacA
- aacB (XPO86645.1): methyltransferase AacB